Regulator: FIZ1 (FLT3 interacting zinc finger 1)
Species: Homo sapiens
Database: CollecTRI2
Regulator class: DNA-binding transcription factor
Content: signed links from curated resources and from text mining of abstracts (ExTRI2); counts in brackets are statements of an increase or a decrease

Activated targets (3):
- RHO (rhodopsin): ExTRI2, GEREDB; PMID 12566383, 17141759, 18854042
- PDE6B (phosphodiesterase 6B): ExTRI2, GEREDB (2 up, 0 down); PMID 17141759, 18854042
- IGFBP3 (insulin like growth factor binding protein 3): ExTRI2; PMID 24956037
